# Karakoline
KEGG compound C08693
Also called: Aconitane-1,8,14-triol, 20-ethyl-16-methoxy-4-methyl-, (1-alpha,14-alpha,16-beta)-

## Properties
* Formula: C22H35NO4
* Exact mass: 377.2566
* Mol weight: 377.52

## Classification
* Phytochemical compounds > Alkaloids > Alkaloids derived by amination reactions > Terpenoid alkaloids

## Cross-references
* CAS: 39089-30-0
* PubChem: 10886
* ChEBI: 6113
* KNApSAcK: C00001649
* J-GLOBAL: J17.652D
